Reaction: reduced [NADPH--hemoprotein reductase] (MNXM1090405) + O2 (MNXM735438) + 11-hydroxysugiol (MNXM745658) = oxidized [NADPH--hemoprotein reductase] (MNXM1090406) + 11,20-dihydroxysugiol (MNXM745659) + H2O (WATER)
Not balanced or not checked.

The same reaction in each source database:
- Rhea: 11-hydroxysugiol + reduced [NADPH--hemoprotein reductase] + O2 = 11,20-dihydroxysugiol + oxidized [NADPH--hemoprotein reductase] + H2O + H(+)

Names: 11-hydroxysugiol 20-monooxygenase
EC numbers: 1.14.14.67 (11-hydroxysugiol 20-monooxygenase)
Source identifiers: Rhea 55464
MetaNetX MNXR170507
